# homeobox protein HoxA/B2
KEGG ortholog K09302
Symbol: HOX_2

[Diseases]
  Microtia hearing impairment and cleft palate (H01286)

[Functional classification]
  KEGG Orthology (KO) > Brite Hierarchies > Protein families: genetic information processing > Transcription factors
  Transcription factors > Eukaryotic type > Helix-turn-helix > Homeo domain ANTP: HOXL

[Genes in model organisms]
  Homo sapiens (human): HOXA2, HOXB2
  Mus musculus (house mouse): Hoxb2, Hoxa2
  Drosophila melanogaster (fruit fly): pb
  Rattus norvegicus (rat): Hoxb2, Hoxa2
  Danio rerio (zebrafish): hoxa2b, hoxb2a

[References]
  Nazarali A et al. Hox-1.11 and Hox-4.9 homeobox genes. Proc Natl Acad Sci U S A 89:2883-7 (1992) PMID:1348361
  Giampaolo A et al. Differential expression of human HOX-2 genes along the anterior-posterior axis in embryonic central nervous system. Differentiation 40:191-7 (1989) PMID:2570724
